An enzyme

## Reaction
- 3,3'-bipyridine-2,2',5,5',6,6'-hexol + NAD(P)+ = (E)-2,2',5,5'-tetrahydroxy-6H,6'H-[3,3'-bipyridinylidene]-6,6'-dione + NAD(P)H + H+

## Reactions in KEGG
- 3,3'-Bipyridine-2,2',5,5',6,6'-hexol + NAD+ <=> Blue pigment + NADH + H+ (R10131)
- 3,3'-Bipyridine-2,2',5,5',6,6'-hexol + NADP+ <=> Blue pigment + NADPH + H+ (R10132)

## Substrates
- 3,3'-bipyridine-2,2',5,5',6,6'-hexol; NAD+; NADP+

## Products
- (E)-2,2',5,5'-tetrahydroxy-6H,6'H-[3,3'-bipyridinylidene]-6,6'-dione; NADH; NADPH; H+

## Pathways
- Nicotinate and nicotinamide metabolism (map00760)
- Microbial metabolism in diverse environments (map01120)

The enzyme described above: nicotine blue oxidoreductase
EC 1.1.1.328
Class: Oxidoreductases > Acting on the CH-OH group of donors > With NAD+ or NADP+ as acceptor
Systematic name: 3,3'-bipyridine-2,2',5,5',6,6'-hexol:NADP+ 11-oxidoreductase
Also called: nboR (gene name)

## Comment
- The enzyme, characterized from the nicotine degrading bacterium Arthrobacter nicotinovorans, catalyses the reduction of "nicotine blue" to its hydroquinone form (the opposite direction from that shown). Nicotine blue is the name given to the compound formed by the autocatalytic condensation of two molecules of 2,3,6-trihydroxypyridine, an intermediate in the nicotine degradation pathway. The main role of the enzyme may be to prevent the intracellular formation of nicotine blue semiquinone radicals, which by redox cycling would lead to the formation of toxic reactive oxygen species. The enzyme possesses a slight preference for NADH over NADPH.

## Orthologs
- nicotine blue oxidoreductase (nboR, K19190)

## History
- EC 1.1.1.328 created 2012

## References
- Mihasan M et al. An NAD(P)H-nicotine blue oxidoreductase is part of the nicotine regulon and may protect Arthrobacter nicotinovorans from oxidative stress during nicotine catabolism. Appl Environ Microbiol 73:2479-85 (2007) PMID:17293530
